# omega-(Methylthio)-(E)-alkanal oxime + [Reduced NADPH---hemoprotein reductase] + Oxygen <=> 1-aci-Nitro-omega-(methylthio)alkane + [Oxidized NADPH---hemoprotein reductase] + H2O
KEGG reaction R11651

[Equation]
omega-(Methylthio)-(E)-alkanal oxime + [Reduced NADPH---hemoprotein reductase] + Oxygen <=> 1-aci-Nitro-omega-(methylthio)alkane + [Oxidized NADPH---hemoprotein reductase] + H2O

[Compounds]
H2O (C00001, H2O)
Oxygen (C00007, O2)
[Reduced NADPH---hemoprotein reductase] (C03024)
[Oxidized NADPH---hemoprotein reductase] (C03161)
omega-(Methylthio)-(E)-alkanal oxime (C21535, C4H9NOS(CH2)n)
1-aci-Nitro-omega-(methylthio)alkane (C21538, C4H9NO2S(CH2)n)

[Substrate-product pairs]
omega-(Methylthio)-(E)-alkanal oxime / 1-aci-Nitro-omega-(methylthio)alkane (RC02452)

[Enzymes]
(methylsulfanyl)alkanaldoxime N-monooxygenase (EC 1.14.14.43)

[Comment]
the first step of two-step reaction (see R11650, R11651+R11652)

[Cross-references]
RHEA: 51999
